Pathway figure: Growth and stress signalling pathways dictate responsiveness to stimuli and are hijacked in skin malignancy
Paper: Transcriptional and signalling regulation of skin epithelial stem cells in homeostasis, wounds and cancer. Yinglu Guan, et al. Exp Dermatol. ;30(4):529-545. PMC8016706, F2
Candidate Homo sapiens genes, from OCR of the figure and alias matching: EGF, EDA, EDAR, EGFR, MYC, MT-CO2, CCND1, MDM2, WNT4, BAX, BCL2, TIMP3, HES1, RELA, RELB

Caption: Growth and stress signalling pathways dictate responsiveness to stimuli and are hijacked in skin malignancy. (A) ETS family TFs are phosphorylated by the RAS MAPK pathway, downstream of receptor tyrosine kinase (RTK) signalling, for example EGF/EGFR and FGF/FGFR. ETS is also stimulated by ultraviolet light and TPA exposure. Targets of ETS TFs include stratification genes (cross-linking enzymes, cornified envelop, lipid metabolism), cell cycle (MYC, Cyclin D1, P16, TGFBR2), apoptosis (MDM2, BAX, BCL2), matrix metalloproteases (MMPs) and cytokine/chemokine genes (IL-8, TNF-α). (B) AP-1 TFs are the principal effector TFs of TPA signalling. AP-1 is also activated by serum, growth factors and JNK signalling, and shares some common effectors with calcium signalling, such as protein kinase C (PKC). AP-1 induces stratification, matrix remodelling (collagenase, MMPs, uPA, TIMP3) and inflammation (COX2, S100), among others. uPA, urokinase-type plasminogen activator. (C) Notch receptor binds its ligands (DLL1, JAG1/2) in a juxtacrine or autocrine fashion and is activated by two consecutive protease activities (TACE, γ-secretase), resulting in activation of HES1, p21 and stratification genes and repression of p63 and WNT4. TACE, tumor necrosis factor-alpha–converting enzyme, also known as ADAM17 (ADAM metallopeptidase domain 17). NICD, notch intracellular domain. (D) NF-κB signalling has several skin-specific functions: EDA/EDAR regulates hair follicle (HF) specification, ultraviolet light activates TRAF2, IKKα regulates squamous stratification, and NF-κB functions as a tumor suppressor promoting epidermal differentiation. NF-κB is also activated by TPA and calcium, and its downstream targets include stratification, survival (Bcl-x, c-FLIP), inflammatory enzymes (COX2), matrix remodelling (MMPs), cytokines/chemokines (TNF-α, IL-1, IL-6, GM-CSF, IL-8, KC, MIP2) and angiogenesis (VEGF)
